COPI vesicle coat complex, COPG2-COPZ1 variant
Organism: Homo sapiens
Complex Portal accession: CPX-7969
Assembly: Heteroheptamer

Coats vesicles which bud from the Golgi membrane and subsequently transport proteins from the cis end of the Golgi complex back to the rough endoplasmic reticulum (ER), where they were originally synthesized (retrograde transport), and between Golgi compartments. The complex binds to di-lysine motifs and reversibly associates with Golgi non-clathrin-coated vesicles, which further mediate biosynthetic protein transport from the ER, via the Golgi to the trans Golgi network. Cargo containing the sorting motifs KKXX and KXKXX interact with COPI to form carriers. The COPG2-COPZ1 variant is preferentially present in the early Golgi apparatus.

Properties: The alpha solenoids of COPB2 and COPA form an arch over the COPG-COPZ-COPB1-COPD subcomplex, orienting their N-terminal beta propellers such that the K(X)KXX cargo-motif binding sites are optimally positioned against the membrane. The COPA and COPB1 arch is bound to the membrane at each end via an interaction of their respective trunk domains with ARF1 (P84077).

Gene Ontology: COPI vesicle coat (GO:0030126); structural molecule activity (GO:0005198); retrograde vesicle-mediated transport, Golgi to endoplasmic reticulum (GO:0006890); Golgi membrane (GO:0000139)

Components:
1. COPE (Coatomer subunit epsilon, UniProt O14579), 1 copy
2. COPB2 (Coatomer subunit beta', UniProt P35606), 1 copy
3. ARCN1 (Coatomer subunit delta, UniProt P48444), 1 copy
4. COPB1 (Coatomer subunit beta, UniProt P53618), 1 copy
5. COPA (Coatomer subunit alpha, UniProt P53621), 1 copy
6. COPZ1 (Coatomer subunit zeta-1, UniProt P61923), 1 copy
7. COPG2 (Coatomer subunit gamma-2, UniProt Q9UBF2), 1 copy

Reactome: R-HSA-6808853
PDB structures: 6U3V
Evidence: biological system reconstruction evidence based on inference from background scientific knowledge used in manual assertion (ECO:0005547)
References: PMID 17360540, PMID 14729954, PMID 33378371